MNXR104452: Sphingomyelinase

Reaction: sphing-4-enine + phosphocholine = Sphingosylphosphorylcholine + H2O
Not balanced or not checked.
Compounds:
- sphing-4-enine (MNXM1364420; chebi:26743), C18H37NO2, charge 0, SMILES CCCCCCCCCCCCCC=C[C@@H](O)[C@@H](N)CO
- phosphocholine (MNXM229; chebi:295975), C5H13NO4P, charge -1, SMILES C[N+](C)(C)CCOP(=O)([O-])[O-]
- Sphingosylphosphorylcholine (MNXM732303; biggM:spc_cho)
- H2O (WATER; mnx:WATER), H2O, charge 0, SMILES [H]O[H]

The same reaction in each source database:
- BiGG SMPD4_cho (Sphingomyelinase): H+ + Choline phosphate C5H13NO4P + Sphingosine cytosol = H2O H2O + Sphingosylphosphorylcholine
